Interrelationships among components of the 1-carbon metabolism pathway (Methionine cycle, Folate cycle, and Transsulfuration pathway)
Amino acids and the regulation of oxidative stress and immune function in dairy cattle. Danielle N Coleman, et al. J Anim Sci. 2020 Aug;98(Suppl 1):S175-S193. PMC7433927, F1

Interrelationships among components of the 1-carbon metabolism pathway (Methionine cycle, Folate cycle, and Transsulfuration pathway). 5-Mthf, 5-methyl-tetrahydrofolate; AMD1, adenosylmethionine decarboxylase 1; ARG, arginase; B12, cobalamin; B2, riboflavin; B6, Pyridoxal 5′-phosphate; CBS, cystathionine beta-synthase; dc-SAM, decarboxylated S-adenosylmethionine; DHFR, dihydrofolate reductase; DNMT, DNA methyltransferase; dTMP, thymidine monophosphate; dUMP, deoxyuridine monophosphate; FTCD, formimidoyltransferase cyclodeaminase; GNMT, glycine N-methyltransferase; MAT, methionine adenosyltransferase; MTHFR, methylenetetrahydrofolate reductase; MTRR, 5-methyltetrahydrofolate-homocysteine methyltransferase reductase; ODC1, ornithine decarboxylase 1; PEMT, phosphatidylethanolamine N-methyltransferase; SAHH, S-adenosyl-homocysteine hydrolase; SHMT, serine hydroxymethyltransferase; SMS, spermine synthase; SRM, spermidine synthase; TDH, threonine dehydrogenase; THF, tetrahydrofolate; TYMS, thymidylate synthetase.

Possible Homo sapiens genes, matched automatically to the figure's text: MTOR, SRM, SMS, BHMT, MTR, MTRR, CBS, TDH, CTH, TYMS, DHFR, FTCD
